Reaction: formaldehyde (MNXM1364673) + 2 a reduced amicyanin (MNXM21526) + NH4(+) (MNXM729302) = 2 Amicyanin (MNXM20148) + methylamine (MNXM255) + H2O (WATER)
Not balanced or not checked.
Compounds:
- formaldehyde (MNXM1364673; chebi:16842), CH2O, charge 0, SMILES [H]C([H])=O
- a reduced amicyanin (MNXM21526; metacycM:Reduced-Amicyanins), H2CuN2S*3, charge 1, SMILES [*]N[Cu+](N[*])S[*]
- NH4(+) (MNXM729302; chebi:28938), H4N, charge 1, SMILES [H][N+]([H])([H])[H]
- Amicyanin (MNXM20148; keggC:C19671)
- methylamine (MNXM255; chebi:59338), CH6N, charge 1, SMILES [H]C([H])([H])[N+]([H])([H])[H]
- H2O (WATER; mnx:WATER), H2O, charge 0, SMILES [H]O[H]

The same reaction in each source database:
- KEGG: Methylamine + H2O + 2 Amicyanin <=> Formaldehyde + Ammonia + 2 Reduced amicyanin + 2 H+
- ModelSEED: H2O + Methanamine + 2 Amicyanin = NH3 + Formaldehyde + 2 H+ + 2 Reduced amicyanin

Names: methylamine:amicyanin oxidoreductase (deaminating); methylamine dehydrogenase (amicyanin)
EC numbers: 1.4.9.1 (methylamine dehydrogenase (amicyanin))
Source identifiers: KEGG R00606, ModelSEED rxn39269
MetaNetX MNXR106601
